Azathioprine sodium (USP)
KEGG drug D03033
Also called: Imuran (TN)

[Properties]
  Formula: C9H7N7O2S. Na
  Exact mass: 300.0280
  Mol weight: 300.26

[Efficacy]
  Immunosuppressant

[Class]
  Anti-inflammatory
  DG01985  Disease modifying anti-rheumatic drug (DMARD)

[Classification]
  Anatomical Therapeutic Chemical (ATC) classification > L ANTINEOPLASTIC AND IMMUNOMODULATING AGENTS > L04 IMMUNOSUPPRESSANTS > L04A IMMUNOSUPPRESSANTS > L04AX Other immunosuppressants > L04AX01 Azathioprine
  USP drug classification > Antineoplastics > Antimetabolites > Azathioprine
  USP drug classification > Immunological Agents > Immunosuppressants > Antimetabolites, Purine > Azathioprine
  Drug groups > Anti-inflammatory > DG01985  Disease modifying anti-rheumatic drug (DMARD) > DG00743  Azathioprine
  Drug classes > Antirheumatic agent > DG01985  Disease modifying anti-rheumatic drug (DMARD)

[Comment]
  ATC code: L04AX01
  Chemical structure group: DG00743
  Product (DG00743): D00238<JP/US> D03033<US>

[Cross-references]
  CAS: 55774-33-9
  PubChem: 17397188
  LigandBox: D03033
